Relations of Homo sapiens HIPK1-AS1 in Comparative Toxicogenomics Database, through Pathway Commons

HIPK1-AS1 is affected by aflatoxin B1 [PMID 32234424].